Curated chemical-gene interactions, Comparative Toxicogenomics Database (part 4 of 12)
Organism: Rattus norvegicus

- the compound inhibits the reaction [vinclozolin results in decreased expression of DNMT1 mRNA] (PMID 20056826)
- [the compound co-treated with Estradiol] affects the reaction [bisphenol A results in increased expression of DNMT3A mRNA] (PMID 22109888)
- [the compound co-treated with Estradiol] affects the reaction [estradiol-17 beta-benzoate results in increased expression of DNMT3A mRNA] (PMID 22109888)
- [the compound co-treated with vinclozolin] results in increased expression of DNMT3A mRNA (PMID 20056826)
- [the compound co-treated with Estradiol] affects the reaction [bisphenol A results in increased expression of DNMT3B mRNA] (PMID 22109888)
- [the compound co-treated with Estradiol] affects the reaction [estradiol-17 beta-benzoate results in increased expression of DNMT3B mRNA] (PMID 22109888)
- [the compound co-treated with vinclozolin] results in increased expression of DNMT3B mRNA (PMID 20056826)
- [the compound co-treated with vinclozolin] results in increased expression of DNMT3B protein (PMID 20056826)
- [the compound co-treated with vinclozolin] results in decreased expression of DNMT3L mRNA (PMID 20056826)
- [the compound co-treated with vinclozolin] results in decreased expression of DNMT3L protein (PMID 20056826)
- [the compound co-treated with vinclozolin] results in increased expression of DNMT3L mRNA (PMID 20056826)
- [estradiol 3-benzoate co-treated with [the compound co-treated with Estradiol]] results in increased expression of DOCK11 mRNA (PMID 32741896)
- [estradiol 3-benzoate co-treated with [the compound co-treated with Estradiol]] results in increased expression of DOCK2 mRNA (PMID 32741896)
- [estradiol 3-benzoate co-treated with [the compound co-treated with Estradiol]] results in increased expression of DOCK4 mRNA (PMID 32741896)
- [the compound co-treated with Estradiol] results in increased expression of DOCK4 mRNA (PMID 32741896)
- [estradiol 3-benzoate co-treated with [the compound co-treated with Estradiol]] results in increased expression of DOK2 mRNA (PMID 32741896)
- [estradiol 3-benzoate co-treated with [the compound co-treated with Estradiol]] results in increased expression of DOK3 mRNA (PMID 32741896)
- [the compound co-treated with Estradiol] results in increased expression of DOK6 mRNA (PMID 32741896)
- [bisphenol A co-treated with the compound] results in increased expression of DPEP1 mRNA (PMID 26496021)
- [estradiol 3-benzoate co-treated with [the compound co-treated with Estradiol]] results in increased expression of DPEP2 mRNA (PMID 32741896)
- [estradiol 3-benzoate co-treated with [the compound co-treated with Estradiol]] results in increased expression of DPP4 mRNA (PMID 32741896)
- [bisphenol A co-treated with the compound] results in decreased expression of DPPA1-PS1 mRNA (PMID 26496021)
- [estradiol 3-benzoate co-treated with [the compound co-treated with Estradiol]] results in decreased expression of DSC1 mRNA (PMID 32741896)
- [the compound co-treated with Estradiol] results in decreased expression of DSC1 mRNA (PMID 32741896)
- [estradiol 3-benzoate co-treated with [the compound co-treated with Estradiol]] results in increased expression of DTX4 mRNA (PMID 32741896)
- [estradiol 3-benzoate co-treated with [the compound co-treated with Estradiol]] results in increased expression of DUOX1 mRNA (PMID 32741896)
- [estradiol 3-benzoate co-treated with [the compound co-treated with Estradiol]] results in increased expression of DUOX2 mRNA (PMID 32741896)
- [estradiol 3-benzoate co-treated with [the compound co-treated with Estradiol]] results in increased expression of DUOXA1 mRNA (PMID 32741896)
- [estradiol 3-benzoate co-treated with [the compound co-treated with Estradiol]] results in increased expression of DUOXA2 mRNA (PMID 32741896)
- [estradiol 3-benzoate co-treated with [the compound co-treated with Estradiol]] results in increased expression of DUSP18 mRNA (PMID 32741896)
- [the compound co-treated with Estradiol] results in increased expression of DYNC2LI1 mRNA (PMID 32741896)
- [estradiol 3-benzoate co-treated with [the compound co-treated with Estradiol]] results in increased expression of E2F7 mRNA (PMID 32741896)
- [estradiol 3-benzoate co-treated with [the compound co-treated with Estradiol]] results in increased expression of E2F8 mRNA (PMID 32741896)
- [estradiol 3-benzoate co-treated with [the compound co-treated with Estradiol]] results in increased expression of EBF1 mRNA (PMID 32741896)
- [estradiol 3-benzoate co-treated with [the compound co-treated with Estradiol]] results in increased expression of EBF3 mRNA (PMID 32741896)
- [estradiol 3-benzoate co-treated with [the compound co-treated with Estradiol]] results in increased expression of EBI3 mRNA (PMID 32741896)
- [Estradiol co-treated with the compound] results in increased expression of ECE1 mRNA (PMID 11375906)
- [bisphenol A co-treated with the compound] results in increased expression of ECI3 mRNA (PMID 26496021)
- [estradiol 3-benzoate co-treated with [the compound co-treated with Estradiol]] results in increased expression of ECT2 mRNA (PMID 32741896)
- [bisphenol A co-treated with the compound] results in increased expression of EDAR mRNA (PMID 26496021)
- [estradiol 3-benzoate co-treated with [the compound co-treated with Estradiol]] results in decreased expression of EFCAB12 mRNA (PMID 32741896)
- [estradiol 3-benzoate co-treated with [the compound co-treated with Estradiol]] results in increased expression of EFNB2 mRNA (PMID 32741896)
- EGF protein inhibits the reaction [AG 1879 inhibits the reaction [the compound results in increased phosphorylation of MAPK1 protein]] (PMID 17272394)
- EGF protein inhibits the reaction [AG 1879 inhibits the reaction [the compound results in increased phosphorylation of MAPK3 protein]] (PMID 17272394)
- EGF protein results in decreased secretion of the compound (PMID 19059320)
- Finasteride inhibits the reaction [the compound results in increased expression of EGF protein] (PMID 27866977)
- Qing Ye Dan inhibits the reaction [the compound results in increased expression of EGF protein] (PMID 27866977)
- swertiamarin inhibits the reaction [the compound results in increased expression of EGF protein] (PMID 27866977)
- [Methylnitrosourea co-treated with the compound] results in increased expression of and results in increased phosphorylation of EGFR protein (PMID 25164625)
- Probenecid inhibits the reaction [the compound results in increased phosphorylation of EGFR protein] (PMID 37352135)
- Quercetin inhibits the reaction [[Methylnitrosourea co-treated with the compound] results in increased expression of and results in increased phosphorylation of EGFR protein] (PMID 25164625)
- [RTKI cpd results in decreased activity of EGFR protein] inhibits the reaction [Genistein results in increased secretion of the compound] (PMID 19059320)
- the compound results in increased phosphorylation of and results in increased activity of EGFR protein (PMID 17272394)
- [estradiol 3-benzoate co-treated with [the compound co-treated with Estradiol]] results in increased expression of EGR2 mRNA (PMID 32741896)
- [estradiol 3-benzoate co-treated with [the compound co-treated with Estradiol]] results in decreased expression of EHHADH mRNA (PMID 32741896)
- [estradiol 3-benzoate co-treated with [the compound co-treated with Estradiol]] results in increased expression of EIF4E3 mRNA (PMID 32741896)
- the compound inhibits the reaction [Dexamethasone results in increased expression of EIF4EBP1 mRNA] (PMID 20032058)
- the compound inhibits the reaction [Dexamethasone results in increased expression of EIF4EBP1 protein] (PMID 20032058)
- the compound inhibits the reaction [Dexamethasone results in increased expression of EIF4G3 mRNA] (PMID 20032058)
- [estradiol 3-benzoate co-treated with [the compound co-treated with Estradiol]] results in decreased expression of ELAPOR2 mRNA (PMID 32741896)
- [estradiol 3-benzoate co-treated with [the compound co-treated with Estradiol]] results in decreased expression of ELF5 mRNA (PMID 32741896)
- [bisphenol A co-treated with the compound] results in decreased expression of ELFN1 mRNA (PMID 26496021)
- [estradiol 3-benzoate co-treated with [the compound co-treated with Estradiol]] results in decreased expression of ELMOD1 mRNA (PMID 32741896)
- [the compound co-treated with Estradiol] results in increased expression of ENAM mRNA (PMID 32741896)
- [bisphenol A co-treated with the compound] results in decreased expression of ENPP2 mRNA (PMID 26496021)
- [estradiol 3-benzoate co-treated with [the compound co-treated with Estradiol]] results in increased expression of ENTPD8 mRNA (PMID 32741896)
- [estradiol 3-benzoate co-treated with [the compound co-treated with Estradiol]] results in increased expression of EOMES mRNA (PMID 32741896)
- [bisphenol A co-treated with the compound] results in decreased expression of EPHA4 mRNA (PMID 26496021)
- [estradiol 3-benzoate co-treated with [the compound co-treated with Estradiol]] results in increased expression of EPHA5 mRNA (PMID 32741896)
- the compound inhibits the reaction [Dexamethasone results in decreased expression of EPHA7 mRNA] (PMID 20032058)
- [estradiol 3-benzoate co-treated with [the compound co-treated with Estradiol]] results in increased expression of EPSTI1 mRNA (PMID 32741896)
- [estradiol 3-benzoate co-treated with [the compound co-treated with Estradiol]] results in increased expression of ERP27 mRNA (PMID 32741896)
- the compound inhibits the reaction [Dexamethasone results in decreased expression of ESPL1 mRNA] (PMID 20032058)
- Finasteride inhibits the reaction [the compound results in increased expression of ESR1 protein] (PMID 27866977)
- Metformin inhibits the reaction [the compound results in increased expression of ESR1 mRNA] (PMID 26492952)
- Qing Ye Dan inhibits the reaction [the compound results in increased expression of ESR1 protein] (PMID 27866977)
- Silymarin inhibits the reaction [the compound results in increased expression of ESR1 protein] (PMID 23500659)
- swertiamarin inhibits the reaction [the compound results in increased expression of ESR1 protein] (PMID 27866977)
- Metformin inhibits the reaction [the compound results in decreased expression of ESR2 mRNA] (PMID 26492952)
- Qing Ye Dan inhibits the reaction [the compound results in decreased expression of ESR2 protein] (PMID 27866977)
- Silymarin inhibits the reaction [the compound results in decreased expression of ESR2 protein] (PMID 23500659)
- [estradiol 3-benzoate co-treated with [the compound co-treated with Estradiol]] results in increased expression of EVI2A mRNA (PMID 32741896)
- [estradiol 3-benzoate co-treated with [the compound co-treated with Estradiol]] results in increased expression of EVI2B mRNA (PMID 32741896)
- the compound inhibits the reaction [Dexamethasone results in decreased expression of EVL mRNA] (PMID 20032058)
- [bisphenol A co-treated with the compound] results in increased expression of EXD1 mRNA (PMID 26496021)
- [bisphenol A co-treated with the compound] results in decreased expression of EXD2 mRNA (PMID 26496021)
- [bisphenol A co-treated with the compound] results in decreased expression of EXO5 mRNA (PMID 26496021)
- [estradiol 3-benzoate co-treated with [the compound co-treated with Estradiol]] results in increased expression of EXOC3L4 mRNA (PMID 32741896)
- [bisphenol A co-treated with the compound] results in decreased expression of EYA4 mRNA (PMID 26496021)
- [estradiol 3-benzoate co-treated with [the compound co-treated with Estradiol]] results in increased expression of F10 mRNA (PMID 32741896)
- the compound inhibits the reaction [Dexamethasone results in increased expression of FAH mRNA] (PMID 20032058)
- [bisphenol A co-treated with the compound] results in decreased expression of FAM107B mRNA (PMID 26496021)
- [bisphenol A co-treated with the compound] results in decreased expression of FAM115E mRNA (PMID 26496021)
- [bisphenol A co-treated with the compound] results in decreased expression of FAM13A mRNA (PMID 26496021)
- [estradiol 3-benzoate co-treated with [the compound co-treated with Estradiol]] results in increased expression of FAM163B mRNA (PMID 32741896)
- [estradiol 3-benzoate co-treated with [the compound co-treated with Estradiol]] results in increased expression of FAM171B mRNA (PMID 32741896)
- [estradiol 3-benzoate co-treated with [the compound co-treated with Estradiol]] results in increased expression of FAM198A mRNA (PMID 32741896)
- [bisphenol A co-treated with the compound] results in increased expression of FAM234B mRNA (PMID 26496021)
- [estradiol 3-benzoate co-treated with [the compound co-treated with Estradiol]] results in increased expression of FAM26F mRNA (PMID 32741896)
- [estradiol 3-benzoate co-treated with [the compound co-treated with Estradiol]] results in increased expression of FAM3B mRNA (PMID 32741896)
- [the compound co-treated with Estradiol] results in increased expression of FAM46A mRNA (PMID 32741896)
- [bisphenol A co-treated with the compound] results in decreased expression of FAM81A mRNA (PMID 26496021)
- [bisphenol A co-treated with the compound] results in increased expression of FAM83D mRNA (PMID 26496021)
- [estradiol 3-benzoate co-treated with [the compound co-treated with Estradiol]] results in decreased expression of FAM83D mRNA (PMID 32741896)
- [estradiol 3-benzoate co-treated with [the compound co-treated with Estradiol]] results in increased expression of FAM89A mRNA (PMID 32741896)
- the compound inhibits the reaction [Diethylstilbestrol results in increased expression of FAS protein] (PMID 12477725)
- Carbonyl Cyanide m-Chlorophenyl Hydrazone inhibits the reaction [the compound results in increased expression of FASLG mRNA] (PMID 24658017)
- Flutamide inhibits the reaction [the compound results in increased expression of FASLG mRNA] (PMID 24658017)
- the compound inhibits the reaction [Diethylstilbestrol results in increased expression of FASLG protein] (PMID 12477725)
- tetrakis(N-methyl-4-pyridiniumyl)porphine manganese(III) complex inhibits the reaction [the compound results in increased expression of FASLG mRNA] (PMID 24658017)
- [estradiol 3-benzoate co-treated with [the compound co-treated with Estradiol]] results in increased expression of FBLN1 mRNA (PMID 32741896)
- [bisphenol A co-treated with the compound] results in increased expression of FBP2 mRNA (PMID 26496021)
- the compound inhibits the reaction [Dexamethasone results in decreased expression of FBP2 mRNA] (PMID 20032058)
- [estradiol 3-benzoate co-treated with [the compound co-treated with Estradiol]] results in decreased expression of FBXO16 mRNA (PMID 32741896)
- the compound inhibits the reaction [Dexamethasone results in increased expression of FBXO32 mRNA] (PMID 18436443)
- the compound inhibits the reaction [Methylprednisolone results in increased expression of FBXO32 protein] (PMID 21931329)
- [estradiol 3-benzoate co-treated with [the compound co-treated with Estradiol]] results in increased expression of FCER1G mRNA (PMID 32741896)
- [estradiol 3-benzoate co-treated with [the compound co-treated with Estradiol]] results in increased expression of FCER2 mRNA (PMID 32741896)
- [bisphenol A co-treated with the compound] results in decreased expression of FCGBPL1 mRNA (PMID 26496021)
- [estradiol 3-benzoate co-treated with [the compound co-treated with Estradiol]] results in increased expression of FCGR1A mRNA (PMID 32741896)
- [estradiol 3-benzoate co-treated with [the compound co-treated with Estradiol]] results in increased expression of FCGR2A mRNA (PMID 32741896)
- [estradiol 3-benzoate co-treated with [the compound co-treated with Estradiol]] results in increased expression of FCGR2B mRNA (PMID 32741896)
- [estradiol 3-benzoate co-treated with [the compound co-treated with Estradiol]] results in increased expression of FCNB mRNA (PMID 32741896)
- [estradiol 3-benzoate co-treated with [the compound co-treated with Estradiol]] results in increased expression of FCRL2 mRNA (PMID 32741896)
- [estradiol 3-benzoate co-treated with [the compound co-treated with Estradiol]] results in increased expression of FCRL5 mRNA (PMID 32741896)
- [the compound co-treated with Estradiol] results in increased expression of FDPS mRNA (PMID 32741896)
- the compound inhibits the reaction [Dexamethasone results in decreased expression of FDX1 mRNA] (PMID 20032058)
- [estradiol 3-benzoate co-treated with [the compound co-treated with Estradiol]] results in increased expression of FERMT3 mRNA (PMID 32741896)
- [estradiol 3-benzoate co-treated with [the compound co-treated with Estradiol]] results in increased expression of FFAR4 mRNA (PMID 32741896)
- [estradiol 3-benzoate co-treated with [the compound co-treated with Estradiol]] results in increased expression of FGD2 mRNA (PMID 32741896)
- Finasteride inhibits the reaction [the compound results in increased expression of FGF2 protein] (PMID 27866977)
- Qing Ye Dan inhibits the reaction [the compound results in increased expression of FGF2 protein] (PMID 27866977)
- swertiamarin inhibits the reaction [the compound results in increased expression of FGF2 protein] (PMID 27866977)
- the compound inhibits the reaction [Dexamethasone results in decreased expression of FGFR2 mRNA] (PMID 20032058)
- [estradiol 3-benzoate co-treated with [the compound co-treated with Estradiol]] results in increased expression of FGG mRNA (PMID 32741896)
- the compound inhibits the reaction [Dexamethasone results in increased expression of FKBP5 mRNA] (PMID 20032058)
- [bisphenol A co-treated with the compound] results in increased expression of FLCN mRNA (PMID 26496021)
- [estradiol 3-benzoate co-treated with [the compound co-treated with Estradiol]] results in increased expression of FLRT2 mRNA (PMID 32741896)
- [estradiol 3-benzoate co-treated with [the compound co-treated with Estradiol]] results in increased expression of FLT3 mRNA (PMID 32741896)
- [estradiol 3-benzoate co-treated with [the compound co-treated with Estradiol]] results in increased expression of FN1 mRNA (PMID 32741896)
- [estradiol 3-benzoate co-treated with [the compound co-treated with Estradiol]] results in increased expression of FNDC1 mRNA (PMID 32741896)
- [estradiol 3-benzoate co-treated with [the compound co-treated with Estradiol]] results in decreased expression of FNDC5 mRNA (PMID 32741896)
- [estradiol 3-benzoate co-treated with [the compound co-treated with Estradiol]] results in increased expression of FNDC9 mRNA (PMID 32741896)
- [estradiol 3-benzoate co-treated with [the compound co-treated with Estradiol]] results in increased expression of FOLR2 mRNA (PMID 32741896)
- [estradiol 3-benzoate co-treated with [the compound co-treated with Estradiol]] results in increased expression of FOSL2 mRNA (PMID 32741896)
- [the compound co-treated with Estradiol] results in decreased expression of FOXA2 mRNA (PMID 32741896)
- the compound inhibits the reaction [Dexamethasone results in decreased expression of FOXG1 mRNA] (PMID 20032058)
- the compound inhibits the reaction [Dexamethasone results in increased expression of FOXO1 mRNA] (PMID 20032058, 21094144)
- the compound inhibits the reaction [Methylprednisolone results in increased expression of FOXO1 protein] (PMID 21931329)
- the compound deficiency results in increased phosphorylation of and results in decreased activity of FOXO3 protein (PMID 20850791)
- the compound inhibits the reaction [the compound deficiency results in increased expression of FOXO3 mRNA] (PMID 19926828)
- the compound inhibits the reaction [the compound deficiency results in increased expression of FOXO3 protein] (PMID 19926828)
- the compound inhibits the reaction [the compound deficiency results in increased phosphorylation of and results in decreased activity of FOXO3 protein] (PMID 20850791)
- [estradiol 3-benzoate co-treated with [the compound co-treated with Estradiol]] results in increased expression of FOXQ1 mRNA (PMID 32741896)
- [estradiol 3-benzoate co-treated with [the compound co-treated with Estradiol]] results in decreased expression of FSBP mRNA (PMID 32741896)
- [estradiol 3-benzoate co-treated with [the compound co-treated with Estradiol]] results in increased expression of FSCN1 mRNA (PMID 32741896)
- 1-Methyl-3-isobutylxanthine promotes the reaction [FSHB protein inhibits the reaction [the compound results in increased phosphorylation of MAPK1 protein]] (PMID 21177760)
- 1-Methyl-3-isobutylxanthine promotes the reaction [FSHB protein inhibits the reaction [the compound results in increased phosphorylation of MAPK3 protein]] (PMID 21177760)
- [FSHB protein co-treated with 1-Methyl-3-isobutylxanthine] inhibits the reaction [the compound promotes the reaction [RAF1 results in increased phosphorylation of MAP2K1 protein]] (PMID 21177760)
- [FSHB protein co-treated with 1-Methyl-3-isobutylxanthine] inhibits the reaction [the compound results in increased phosphorylation of and results in increased activity of RAF1 protein] (PMID 21177760)
- FSHB protein inhibits the reaction [the compound promotes the reaction [RAF1 results in increased phosphorylation of MAP2K1 protein]] (PMID 21177760)
- FSHB protein inhibits the reaction [the compound results in increased phosphorylation of and results in increased activity of RAF1 protein] (PMID 21177760)
- FSHB protein inhibits the reaction [the compound results in increased phosphorylation of MAPK1 protein] (PMID 21177760)
- FSHB protein inhibits the reaction [the compound results in increased phosphorylation of MAPK3 protein] (PMID 21177760)
- FSHB protein promotes the reaction [1-Methyl-3-isobutylxanthine inhibits the reaction [the compound results in increased phosphorylation of MAPK1 protein]] (PMID 21177760)
- FSHB protein promotes the reaction [1-Methyl-3-isobutylxanthine inhibits the reaction [the compound results in increased phosphorylation of MAPK3 protein]] (PMID 21177760)
- N-(2-(4-bromocinnamylamino)ethyl)-5-isoquinolinesulfonamide inhibits the reaction [1-Methyl-3-isobutylxanthine promotes the reaction [FSHB protein inhibits the reaction [the compound results in increased phosphorylation of MAPK1 protein]]] (PMID 21177760)
- N-(2-(4-bromocinnamylamino)ethyl)-5-isoquinolinesulfonamide inhibits the reaction [1-Methyl-3-isobutylxanthine promotes the reaction [FSHB protein inhibits the reaction [the compound results in increased phosphorylation of MAPK3 protein]]] (PMID 21177760)
- N-(2-(4-bromocinnamylamino)ethyl)-5-isoquinolinesulfonamide inhibits the reaction [FSHB protein promotes the reaction [1-Methyl-3-isobutylxanthine inhibits the reaction [the compound results in increased phosphorylation of MAPK1 protein]]] (PMID 21177760)
- N-(2-(4-bromocinnamylamino)ethyl)-5-isoquinolinesulfonamide inhibits the reaction [FSHB protein promotes the reaction [1-Methyl-3-isobutylxanthine inhibits the reaction [the compound results in increased phosphorylation of MAPK3 protein]]] (PMID 21177760)
- the compound inhibits the reaction [LHRH, Leu(6)-des-Et-GlyNH2(10)- results in increased secretion of FSHB protein] (PMID 6783399)
- [bisphenol A co-treated with the compound] results in increased expression of FTL1L5 mRNA (PMID 26496021)
- [bisphenol A co-treated with the compound] results in increased expression of FUCA1 mRNA (PMID 26496021)
- [bisphenol A co-treated with the compound] results in increased expression of FUCA2 mRNA (PMID 26496021)
- [the compound co-treated with Estradiol] results in increased expression of FUT4 mRNA (PMID 32741896)
- [estradiol 3-benzoate co-treated with [the compound co-treated with Estradiol]] results in increased expression of FXYD3 mRNA (PMID 32741896)
- [estradiol 3-benzoate co-treated with [the compound co-treated with Estradiol]] results in increased expression of FYB1 mRNA (PMID 32741896)
- [estradiol 3-benzoate co-treated with [the compound co-treated with Estradiol]] results in increased expression of FYN mRNA (PMID 32741896)
- [estradiol 3-benzoate co-treated with [the compound co-treated with Estradiol]] results in increased expression of G0S2 mRNA (PMID 32741896)
- [bisphenol A co-treated with the compound] results in increased expression of GABARAP mRNA (PMID 26496021)
- [estradiol 3-benzoate co-treated with [the compound co-treated with Estradiol]] results in increased expression of GABRA1 mRNA (PMID 32741896)
- the compound inhibits the reaction [Dexamethasone results in increased expression of GABRR2 mRNA] (PMID 20032058)
- the compound inhibits the reaction [Dexamethasone results in increased expression of GADD45B mRNA] (PMID 20032058)
- [Estradiol co-treated with the compound] results in increased expression of GAL mRNA (PMID 11375906)
- [estradiol 3-benzoate co-treated with [the compound co-treated with Estradiol]] results in increased expression of GALNT14 mRNA (PMID 32741896)
- the compound inhibits the reaction [Dexamethasone results in decreased expression of GALNT16 mRNA] (PMID 20032058)
- [estradiol 3-benzoate co-treated with [the compound co-treated with Estradiol]] results in increased expression of GALR3 mRNA (PMID 32741896)
- the compound inhibits the reaction [Dexamethasone results in decreased expression of GAMT mRNA] (PMID 20032058)
- [bisphenol A co-treated with the compound] results in increased expression of GAS2 mRNA (PMID 26496021)
- [estradiol 3-benzoate co-treated with [the compound co-treated with Estradiol]] results in increased expression of GAS7 mRNA (PMID 32741896)
- [bisphenol A co-treated with the compound] results in decreased expression of GATA3 mRNA (PMID 26496021)
- [estradiol 3-benzoate co-treated with [the compound co-treated with Estradiol]] results in increased expression of GBP1 mRNA (PMID 32741896)
- [estradiol 3-benzoate co-treated with [the compound co-treated with Estradiol]] results in increased expression of GBP4 mRNA (PMID 32741896)
- [estradiol 3-benzoate co-treated with [the compound co-treated with Estradiol]] results in increased expression of GBP6 mRNA (PMID 32741896)
- [bisphenol A co-treated with the compound] results in increased expression of GBX1 mRNA (PMID 26496021)
- [estradiol 3-benzoate co-treated with [the compound co-treated with Estradiol]] results in increased expression of GCH1 mRNA (PMID 32741896)
- [estradiol 3-benzoate co-treated with [the compound co-treated with Estradiol]] results in increased expression of GCNT1 mRNA (PMID 32741896)
- [estradiol 3-benzoate co-treated with [the compound co-treated with Estradiol]] results in increased expression of GCSAM mRNA (PMID 32741896)
- [estradiol 3-benzoate co-treated with [the compound co-treated with Estradiol]] results in increased expression of GDA mRNA (PMID 32741896)
- [bisphenol A co-treated with the compound] results in decreased expression of GEMIN7 mRNA (PMID 26496021)
- [estradiol 3-benzoate co-treated with [the compound co-treated with Estradiol]] results in increased expression of GFI1 mRNA (PMID 32741896)
- the compound inhibits the reaction [Dexamethasone results in decreased expression of GFRA1 mRNA] (PMID 20032058)
- [bisphenol A co-treated with the compound] results in decreased expression of GFRA2 mRNA (PMID 26496021)
- GHRL protein results in decreased secretion of the compound (PMID 21204602)
- [estradiol 3-benzoate co-treated with [the compound co-treated with Estradiol]] results in increased expression of GIMAP6 mRNA (PMID 32741896)
- [estradiol 3-benzoate co-treated with [the compound co-treated with Estradiol]] results in increased expression of GIMAP7 mRNA (PMID 32741896)
- [the compound co-treated with hydroxyflutamide] results in decreased expression of GJA1 protein (PMID 26437446)
- [estradiol 3-benzoate co-treated with [the compound co-treated with Estradiol]] results in increased expression of GJB2 mRNA (PMID 32741896)
- [bisphenol A co-treated with the compound] results in increased expression of GK5 mRNA (PMID 26496021)
- [estradiol 3-benzoate co-treated with [the compound co-treated with Estradiol]] results in decreased expression of GK5 mRNA (PMID 32741896)
- [bisphenol A co-treated with the compound] results in increased expression of GLB1 mRNA (PMID 26496021)
- [estradiol 3-benzoate co-treated with [the compound co-treated with Estradiol]] results in decreased expression of GLB1L3 mRNA (PMID 32741896)
- [estradiol 3-benzoate co-treated with [the compound co-treated with Estradiol]] results in increased expression of GLI2 mRNA (PMID 32741896)
- [estradiol 3-benzoate co-treated with [the compound co-treated with Estradiol]] results in increased expression of GLIPR1 mRNA (PMID 32741896)
- [bisphenol A co-treated with the compound] results in increased expression of GLOD4 mRNA (PMID 26496021)
- [bisphenol A co-treated with the compound] results in decreased expression of GLRX mRNA (PMID 26496021)
- [estradiol 3-benzoate co-treated with [the compound co-treated with Estradiol]] results in increased expression of GLRX mRNA (PMID 32741896)
- [estradiol 3-benzoate co-treated with [the compound co-treated with Estradiol]] results in decreased expression of GLT1D1 mRNA (PMID 32741896)
- [bisphenol A co-treated with the compound] results in increased expression of GLT6D1 mRNA (PMID 26496021)

Compound: Testosterone (MeSH D013739)
